Drug: Corticorelin (human) (JAN)
KEGG drug D03905
Also called: Xerecept; hCRH (TN)

Properties
Formula: C208H344N60O63S2
Exact mass: 4754.5000
Mol weight: 4757.46
Type: Peptide
Sequence: SEEPPISLDL TFHLLREVLE MARAEQLAQQ AHSNRKLMEI I-NH2

Efficacy
Diagnostic, Corticotropin releasing hormone receptor agonist

Targets
CRHR

Pathways of the targets
Neuroactive ligand-receptor interaction (hsa04080)

Classification
Anatomical Therapeutic Chemical (ATC) classification > V VARIOUS > V04 DIAGNOSTIC AGENTS > V04C OTHER DIAGNOSTIC AGENTS > V04CD Tests for pituitary function > V04CD04 Corticorelin
Therapeutic category of drugs in Japan > 7  Agents not mainly for therapeutic purpose > 72  Intracorporeal diagnostic agents > 722  Various function testing reagents > 7223  Diagnostic reagents for endocrine function
Target-based classification of drugs > G Protein-coupled receptors > Secretin receptor family > Corticotropin-releasing hormone > CRHR

Comment
Corticotropin releasing hormone
Therapeutic category: 7223
ATC code: V04CD04
Chemical structure group: DG01167
Product (DG01167): D03905<JP>

Cross-references
PubChem: 17397987
